Chemist Procedure Overview
DeepRetro discovers retrosynthetic pathways through iterative large language model reasoning. Shreyas Vinaya Sathyanarayana, et al. Sci Rep. 2026;16(NA). PMC12972040, F8

Chemist Procedure Overview. The chemist submits molecule (M) to DeepRetro which then generates multiple candidate routes (/documentclass[12pt]{minimal} /usepackage{amsmath} /usepackage{wasysym} /usepackage{amsfonts} /usepackage{amssymb} /usepackage{amsbsy} /usepackage{mathrsfs} /usepackage{upgreek} /setlength{/oddsidemargin}{-69pt} /begin{document}$$R_1,.,R_n$$/end{document}). The chemist then selects route /documentclass[12pt]{minimal} /usepackage{amsmath} /usepackage{wasysym} /usepackage{amsfonts} /usepackage{amssymb} /usepackage{amsbsy} /usepackage{mathrsfs} /usepackage{upgreek} /setlength{/oddsidemargin}{-69pt} /begin{document}$$R_i$$/end{document} and checks its feasibility. If it is not feasible, the chemist goes back and chooses another route /documentclass[12pt]{minimal} /usepackage{amsmath} /usepackage{wasysym} /usepackage{amsfonts} /usepackage{amssymb} /usepackage{amsbsy} /usepackage{mathrsfs} /usepackage{upgreek} /setlength{/oddsidemargin}{-69pt} /begin{document}$$R_j$$/end{document}. If the first step is feasible, the chemist then goes on to evaluate the full pathway. If satisfactory, it is chosen as a final output. If the pathway requires modifications, the chemist chooses between a set of modification options like selective regeneration, direct interactive guidance or adding a protecting group. The chemist then reruns with the edits chosen and the whole iterative procedure is repeated
